Organism: Bos taurus
Type: enzyme
EC: 2.7.1.105, 3.1.3.46
General function: Carbohydrate transport and metabolism
Specific function: Synthesis and degradation of fructose 2,6-bisphosphate.

Associated metabolites:
Fructose 6-phosphate; D-Fructose 2,6-bisphosphate; ADP; Phosphate

Protein: 6-phosphofructo-2-kinase/fructose-2,6-biphosphatase 2 (gene PFKFB2, UniProt P26285, BMDBP00162)